IL13RA1/IL4RA JAK-STAT6 pathway, IL13RA2, and single-domain vNAR coupled to IL13RA2
vNARs as Neutralizing Intracellular Therapeutic Agents: Glioblastoma as a Target. Alejandro Manzanares-Guzmán, et al. Antibodies (Basel). 2024 Mar;13(1). PMC10967338, F4

IL13Rα1/IL4Rα JAK-STAT6 pathway, IL13Rα2, and single-domain vNAR coupled to IL13Rα2. In normal cells, IL-13 binds with low affinity to IL13Rα1, and then IL13Rα1 forms the IL13Rα1/IL4Rα heterodimer with IL4Rα. IL13Rα1/IL-4Rα binding to the IL-13 cytokine stimulates STAT-6 intracellular signaling, resulting in receptor-mediated endocytosis (RME) and STAT6 translocation to the nucleus. IL-13Rα2 is a monomeric, high-affinity interleukin-13 (IL-13) receptor overexpressed in ~78% of GBM. IL-13Rα2 is absent or expressed at minimal levels in normal brain tissues. Anti-IL13Rα2 vNAR binds to IL13Rα2 on the GBM cell surface, then IL13Rα2 undergoes receptor-mediated endocytosis and hampers IL-13 binding to IL13Rα2. Consequently, IL-13 can normally bind to IL13Rα1/IL4Rα, further initiating the JAK-STAT6 pathway; this leads to the restoration of this signaling pathway that inhibits the abnormal unlimited proliferation of GBM cells and finally culminates in the apoptosis of these cells. Green dashed and green solid lines depict indirect and direct effects of IL13Rα2 impairment by targeted binding of vNAR, respectively. Red lines and the red cross depict IL13Rα2 inhibition of the JAK-STAT6 signaling pathway through IL-13 binding

Automatic matches of the figure's words to Homo sapiens gene names (unchecked): IL13RA1, STAT6, IL13RA2
